propionylcarnitine
Salmo salar, Comparative Toxicogenomics Database, MeSH C003223

Effects on cell and tissue processes:
- [Glyphosate results in decreased regulation of cellular metabolic process] which results in increased abundance of propionylcarnitine, in Kidney, Epithelial Cells (PMID 35429611)
